Curated chemical-gene interactions, Comparative Toxicogenomics Database
Organism: Mus musculus

Effects on cell and tissue processes:
- [bisphenol F affects heterocycle metabolic process] which results in increased abundance of the compound, in Liver (PMID 38685157)

Compound: delta(1)-piperidine-2-carboxylic acid (MeSH C036512)
